Organism: Actinobacillus pleuropneumoniae serotype 3 (strain JL03)

Sub-pathway: 2-hydroxy-3-oxobutyl phosphate from D-ribulose 5-phosphate
Step 1 of 1: Riboflavin biosynthesis protein RibBA, gene ribBA (APJL_0404), UniProt B0BTN8, EC 4.1.99.12, 3.5.4.25
  D-ribulose 5-phosphate = (2S)-2-hydroxy-3-oxobutyl phosphate + formate + H(+) [RHEA:18457]
  GTP + 4 H2O = 2,5-diamino-6-hydroxy-4-(5-phosphoribosylamino)-pyrimidine + formate + 2 phosphate + 3 H(+) [RHEA:23704]
  Cofactors: Mg(2+), Mn(2+), Zn(2+)
  Evidence for the pathway: by sequence model

Sub-pathway: 5-amino-6-(D-ribitylamino)uracil from GTP
Step 1 of 4: Riboflavin biosynthesis protein RibBA, gene ribBA (APJL_0404), UniProt B0BTN8, EC 4.1.99.12, 3.5.4.25
  D-ribulose 5-phosphate = (2S)-2-hydroxy-3-oxobutyl phosphate + formate + H(+) [RHEA:18457]
  GTP + 4 H2O = 2,5-diamino-6-hydroxy-4-(5-phosphoribosylamino)-pyrimidine + formate + 2 phosphate + 3 H(+) [RHEA:23704]
  Cofactors: Mg(2+), Mn(2+), Zn(2+)
  Evidence for the pathway: by sequence model

Sub-pathway: riboflavin from 2-hydroxy-3-oxobutyl phosphate and 5-amino-6-(D-ribitylamino)uracil
Step 1 of 2: 6,7-dimethyl-8-ribityllumazine synthase, gene ribH (APJL_0405), UniProt B0BTN9, EC 2.5.1.78
  (2S)-2-hydroxy-3-oxobutyl phosphate + 5-amino-6-(D-ribitylamino)uracil = 6,7-dimethyl-8-(1-D-ribityl)lumazine + phosphate + 2 H2O + H(+) [RHEA:26152]
  Evidence for the pathway: by sequence model

Pathway: riboflavin biosynthesis (cofactor biosynthesis) in Actinobacillus pleuropneumoniae serotype 3 (strain JL03).
